Human UMOD TNF PMID:3356692
GO-CAM causal activity model. Organism: Homo sapiens, Mus musculus.
Gene products: TNF, UMOD, Umod

Activities:
1. protein binding, enabled by UMOD [PMID 3356692]
   input: TNF [PMID 3356692]

2. protein binding, enabled by TNF [PMID 3356692]
   input: UMOD [PMID 3356692]

3. activity of Umod [PMID 3356692]
   is causally upstream of or within response to lipopolysaccharide [PMID 3356692]